MNXR176182: RXN-11822.c

Reaction: fusicoccin J = fusicocca-2,10(14)-diene
Not balanced or not checked.
Compounds:
- fusicoccin J (MNXM11610; metacycM:CPD-12804), C32H52O9, charge 0, SMILES C=CC(C)(C)OC[C@H]1O[C@H](O[C@@H]2C3=C(C(C)C)C[C@H](O)[C@]3(C)/C=C3/[C@@H](COC)CC[C@H]3[C@@H](C)[C@H]2O)[C@H](O)[C@@H](O)[C@@H]1O
- fusicocca-2,10(14)-diene (MNXM3992; chebi:52463), C20H32, charge 0, SMILES CC1=C2C[C@@]3(C)CCC(C(C)C)=C3CC[C@H](C)[C@@H]2CC1

The same reaction in each source database:
- ModelSEED rxn22170 (RXN-11822.c): Fusicocca-2,10(14)-diene = diterpene glucoside
